MNXR201668: reaction in the MetaNetX namespace

Reaction: 2 PMF (MNXM01) [side 1] + ATP (MNXM3) [side 1] + phosphate (MNXM9) [side 2] = 2 PMF (MNXM01) [side 2] + ATP (MNXM3) [side 2] + phosphate (MNXM9) [side 1]
Mass and charge balanced. Transport between compartments.
Compounds:
- PMF (MNXM01; mnx:PMF), H, charge 1, SMILES [H+]
- ATP (MNXM3; chebi:30616), C10H12N5O13P3, charge -4, SMILES NC1=NC=NC2=C1N=CN2[C@@H]1O[C@H](COP(=O)([O-])OP(=O)([O-])OP(=O)([O-])[O-])[C@@H](O)[C@H]1O
- phosphate (MNXM9; chebi:43474), HO4P, charge -2, SMILES [H]OP(=O)([O-])[O-]

The same reaction in each source database:
- Rhea 72035: phosphate(in) + ATP(out) + 2 H(+)(out) = phosphate(out) + ATP(in) + 2 H(+)(in)
